L-proline biosynthesis in Chlorobaculum tepidum (strain ATCC 49652 / DSM 12025 / NBRC 103806 / TLS) (Chlorobium tepidum)

Class: Amino-acid biosynthesis

Sub-pathway: L-glutamate 5-semialdehyde from L-glutamate
Step 1 of 2: Glutamate 5-kinase, gene proB (CT1457), UniProt Q8KCG4, EC 2.7.2.11
  L-glutamate + ATP = L-glutamyl 5-phosphate + ADP [RHEA:14877]
  Location: Cytoplasm
  Function: Catalyzes the transfer of a phosphate group to glutamate to form L-glutamate 5-phosphate.
  Evidence for the pathway: by sequence model
Step 2 of 2: Gamma-glutamyl phosphate reductase, gene proA (CT1473), UniProt Q8KCE9, EC 1.2.1.41
  L-glutamate 5-semialdehyde + phosphate + NADP(+) = L-glutamyl 5-phosphate + NADPH + H(+) [RHEA:19541]
  Location: Cytoplasm
  Evidence for the pathway: by sequence model
